N-octanoylanthranilate (cpd38453) in ModelSEED biochemistry

formula C15H20NO3, charge -1; SMILES CCCCCCCC(=O)Nc1ccccc1C(=O)[O-]; InChIKey DIBJPKPIMHBNDD-UHFFFAOYSA-M

Synonyms: 2-(octanoylamino)benzoate

ChEBI 143722

Formed in:
- O2 + 2-Heptyl-3-hydroxy-quinolone => H+ + CO + N-octanoylanthranilate (rxn54857)
Consumed in:
- H2O + N-octanoylanthranilate <=> H+ + Anthranilate + octanoate (rxn54858)